Pathway figure: Comparison of the Metabolomics of Different Dendrobium Species by UPLC-QTOF-MS
Paper: Comparison of the Metabolomics of Different Dendrobium Species by UPLC-QTOF-MS. Tingting Zhang, et al. Int J Mol Sci. 2023 Dec;24(24). PMC10742841, F6

Caption: The key differential metabolites of DN and different species of Dendrobium were mapped to metabolic pathways, and the results of metabolic pathway analysis are shown as KEGG pathway results: (A,D) galactose metabolism; (B,F) flavonoid biosynthesis; (C) cysteine and methionine metabolism; (E) flavone and flavonol biosynthesis
